Organism: Homo sapiens
Source: UniProt family, family

Members (2):
- GVINP1, URGCP

Category: TRAFAC class dynamin-like GTPase superfamily, Very large inducible GTPase (VLIG)